Pathway figure: Biosynthetic pathway of 4-hydroxyphenylacetic acid (4HPAA)
Paper: Combining directed evolution of pathway enzymes and dynamic pathway regulation using a quorum-sensing circuit to improve the production of 4-hydroxyphenylacetic acid in Escherichia coli. Yu-Ping Shen, et al. Biotechnol Biofuels. 2019;12:94. PMC6477704, F1
Possible Homo sapiens genes, matched automatically to the figure's text: FGD1, ELK3, EPHB1, SLC6A2, ATP8A2, DECR1, WDTC1

Caption: Biosynthetic pathway of 4-hydroxyphenylacetic acid (4HPAA). tyrA/pheA fused chorismate mutase/prephenate dehydrogenase gene, ipdC indole-3-pyruvate/phenylpyruvate decarboxylase gene from Azospirillum brasilense, ARO10 phenylpyruvate decarboxylase gene from Saccharomyces cerevisiae, tyrB tyrosine aminotransferase gene, aspC aspartate aminotransferase gene, hisC histidinol-phosphate aminotransferase gene, hpaBC 4-hydroxyphenylacetate 3-monooxygenase gene from E. coli W, aas aromatic aldehyde synthase gene from Petroselinum crispum, tydc tyrosine/DOPA decarboxylase gene from Pseudomonas putida KT2440, tynA tyramine oxidase gene, feaB phenylacetaldehyde dehydrogenase gene, yahK NADPH-dependent aldehyde reductase gene
